chrodrimanin C (cpd39097) in ModelSEED biochemistry

formula C25H32O5, charge 0; SMILES C[C@@H]1Cc2c3c(cc(O)c2C(=O)O1)O[C@@]1(C)CC[C@H]2C(C)(C)C(=O)CC[C@]2(C)[C@@H]1C3; InChIKey CFWQLQINZAVWGP-IZCXAEKASA-N

ChEBI 156412

Formed in:
- Sulfur-Acceptors + 3-hydroxypentacecilide A <=> 2 H+ + Donor-H2 + chrodrimanin C (rxn55824)
Consumed in:
- NADPH + O2 + H+ + chrodrimanin C => H2O + NADP + chrodrimanin H (rxn55826)
- O2 + 2-Oxoglutarate + chrodrimanin C => H2O + CO2 + Succinate + verruculide A (rxn55833)